ent (ZFIN:ZDB-GENE-070117-2042)
GO-CAM causal activity model. Organism: Danio rerio.

Annotated activities:
- ZDB-GENE-070117-2042 acts causally upstream of or within ventricular system development [mutant phenotype: PMID 9007242]
- ZDB-GENE-070117-2042 acts causally upstream of or within central nervous system maturation [mutant phenotype: PMID 9007242]